S-adenosyl-L-methionine biosynthesis in Bacillus velezensis (strain DSM 23117 / BGSC 10A6 / LMG 26770 / FZB42) (Bacillus amyloliquefaciens subsp. plantarum)

Class: Amino-acid biosynthesis

Sub-pathway: S-adenosyl-L-methionine from L-methionine
Step 1 of 1: S-adenosylmethionine synthase, gene metK (RBAM_027570), UniProt A7Z7Y9, EC 2.5.1.6
  L-methionine + ATP + H2O = S-adenosyl-L-methionine + phosphate + diphosphate [RHEA:21080]
  Cofactors: Mg(2+), K(+)
  Location: Cytoplasm
  Evidence for the pathway: by sequence model
